March1: innate immunity interactions
Curated in InnateDB. Organism: Mus musculus.

Irf4 interacts with March1 (physical association; March1 dna). chromatin immunoprecipitation assay, dendritic cell, bone marrow-derived dendritic cell, PMID 24362890